MNXR164298: alkylcobalamin dealkylase

Reaction: a [cyanocobalamin reductase CblC] (MNXM1089711) + glutathione (MNXM490899) + an R-cob(III)alamin (MNXM742419) = an S-substituted glutathione (MNXM734335) + cob(I)alamin-[cyanocobalamin reductase CblC] (MNXM743850)
Not balanced or not checked.
Compounds:
- a [cyanocobalamin reductase CblC] (MNXM1089711; metacycM:CblC), H4*, charge 0, SMILES [H][*]([H])([H])[H]
- glutathione (MNXM490899; chebi:57925), C10H16N3O6S, charge -1, SMILES [NH3+][C@@H](CCC(=O)N[C@@H](CS)C(=O)NCC(=O)[O-])C(=O)[O-]
- an R-cob(III)alamin (MNXM742419; chebi:140785), C62H88CoN13O14P*, charge 0, SMILES [*][Co-3]1234N5C6=C(C)C7=[N+]1C(=CC1=[N+]2C(=C(C)C2=[N+]3[C@@](C)([C@H]5[C@H](CC(N)=O)[C@@]6(C)CCC(=O)NC[C@@H](C)OP(=O)([O-])O[C@H]3[C@@H](O)[C@H](O[C@@H]3CO)N3C=[N+]4C4=C3C=C(C)C(C)=C4)[C@@](C)(CC(N)=O)[C@@H]2CCC(N)=O)[C@@](C)(CC(N)=O)[C@@H]1CCC(N)=O)C(C)(C)[C@@H]7CCC(N)=O
- an S-substituted glutathione (MNXM734335; chebi:90779), C10H15N3O6S*, charge -1, SMILES [*]SC[C@H](NC(=O)CC[C@H]([NH3+])C(=O)[O-])C(=O)NCC(=O)[O-]
- cob(I)alamin-[cyanocobalamin reductase CblC] (MNXM743850; metacycM:Cob-I-alamin-CblC), C62H88CoN13O14P*, charge -1, SMILES [*].CC1=C(C)C=C2C(=C1)N=CN2[C@H]1O[C@H](CO)[C@@H](OP(=O)([O-])O[C@H](C)CNC(=O)CC[C@@]2(C)C3=C(C)C4=[N+]5C(=CC6=[N+]7C(=C(C)C8=[N+]9[C@@](C)([C@@H]([C@@H]2CC(N)=O)N3[Co-3]579)[C@@](C)(CC(N)=O)[C@@H]8CCC(N)=O)[C@@](C)(CC(N)=O)[C@@H]6CCC(N)=O)C(C)(C)[C@@H]4CCC(N)=O)[C@H]1O
EC numbers: 2.5.1.151 (alkylcobalamin dealkylase)

The same reaction in each source database:
- MetaCyc RXN-19370: an alkylcobalamin + glutathione + a [cyanocobalamin reductase CblC] => cob(I)alamin-[cyanocobalamin reductase CblC] + an S-alkylglutathione + H+
